A drug group

Class
* Antineoplastic
* DG01677  Alkylating agent
* DG01724  Nitrosourea

This drug group is Nimustine.
KEGG drug group DG00679

Members
* D08276  Nimustine (INN)
* D01059  Nimustine hydrochloride (JAN)  <JP>

Comment
* ATC code: L01AD06
